EIF4A3: innate immunity interactions
Curated in InnateDB. Organism: Homo sapiens.

BMI1 interacts with EIF4A3 (physical association). coimmunoprecipitation, epithelial cell, prostate gland, PMID 24457600; affinity chromatography technology, PMID 24457600
Complex of 3 interactors (physical association). anti bait coimmunoprecipitation, epithelial cell, cervical cancer cell line, PMID 19417104
Complex of 6 interactors (physical association). anti bait coimmunoprecipitation, epithelial cell, cervical cancer cell line, PMID 19417104
EED interacts with EIF4A3 (physical association). anti bait coimmunoprecipitation, epithelial cell, prostate gland, PMID 24457600; affinity chromatography technology, PMID 24457600
POLDIP3 interacts with EIF4A3 (physical association). coimmunoprecipitation, kidney cell line, PMID 18423201; affinity chromatography technology, PMID 18423201
RNF2 interacts with EIF4A3 (physical association). anti bait coimmunoprecipitation, epithelial cell, prostate gland, PMID 24457600; affinity chromatography technology, PMID 24457600
SUZ12 interacts with EIF4A3 (physical association). anti bait coimmunoprecipitation, epithelial cell, prostate gland, PMID 24457600; affinity chromatography technology, PMID 24457600